A drug

Properties:
  Formula: C809H1301N229O240S5
  Exact mass: 18224.5242
  Mol weight: 18235.71
  Type: Peptide
  Sequence: APPRLICDSR VLERYLLEAK EAENITTGCA EHCSLNENIT VPDTKVNFYA WKRMEVGQQA VEVWQGLALL SEAVLRGQAL LVNSSQPWEP LQLHVDKAVS GLRSLTTLLR ALGAQKEAIS PPDAASAAPL RTITADTFRK LFRVYSNFLR GKLKLYTGEA CRTGD (Disulfide bridge: 7-161, 29-33)

Efficacy:
  Anti-anemic, Antineoplastic

Targets:
  EPOR

Pathways of the targets:
  Cytokine-cytokine receptor interaction (hsa04060)
  JAK-STAT signaling pathway (hsa04630)
  Hematopoietic cell lineage (hsa04640)

This drug is Epoetin zeta (INN).
KEGG drug D10847
Also called: Retacrit (TN); Silapo (TN)

Classification:
  Anatomical Therapeutic Chemical (ATC) classification > B BLOOD AND BLOOD FORMING ORGANS > B03 ANTIANEMIC PREPARATIONS > B03X OTHER ANTIANEMIC PREPARATIONS > B03XA Other antianemic preparations > B03XA01 Erythropoietin
  Target-based classification of drugs > Signaling molecules and receptors > Cytokine receptors > CSF and other factor receptors > EPOR
  New drug approvals in Europe [br08329.html] > European public assessment reports (EPAR) authorised medicine

Comment:
  ATC code: B03XA01
  Chemical structure group: DG00177
  Product (DG00177): D03231<JP/US> D03232<JP>

Cross-references:
  CAS: 604802-70-2
  PubChem: 319902647
